Pathway: AMP biosynthesis via de novo pathway
Organism: Chaetomium globosum (strain ATCC 6205 / CBS 148.51 / DSM 1962 / NBRC 6347 / NRRL 1970) (Soil fungus)

Class: Purine metabolism

Sub-pathway: AMP from IMP
Step 1 of 2: Adenylosuccinate synthetase, gene CHGG_03156, UniProt Q2H9E8, EC 6.3.4.4
  IMP + L-aspartate + GTP = N(6)-(1,2-dicarboxyethyl)-AMP + GDP + phosphate + 2 H(+) [RHEA:15753]
  Cofactors: Mg(2+)
  Location: Cytoplasm
  Evidence for the pathway: by sequence model
